An enzyme

Reaction
- hexadecanal + CoA + NAD+ = hexadecanoyl-CoA + NADH + H+

Reactions in KEGG
- Hexadecanal + CoA + NAD+ <=> Palmitoyl-CoA + NADH + H+ (R01277)

Substrates
- hexadecanal; CoA; NAD+

Products
- hexadecanoyl-CoA; NADH; H+

Name of this enzyme: hexadecanal dehydrogenase (acylating)
EC 1.2.1.42
Class: Oxidoreductases > Acting on the aldehyde or oxo group of donors > With NAD+ or NADP+ as acceptor
Systematic name: hexadecanal:NAD+ oxidoreductase (CoA-acylating)
Also called: fatty acyl-CoA reductase

Comment
- Also acts, more slowly, on octadecanoyl-CoA.

History
- EC 1.2.1.42 created 1978

References
- Johnson RC and Gilbertson JR. Isolation, characterization, and partial purification of a fatty acyl coenzyme A reductase from bovine cardiac muscle. J Biol Chem 247:6991-8 (1972) PMID:4343165
